Organism: Aeromonas hydrophila subsp. hydrophila ATCC 7966
Source: RegPrecise 3
Regulator type: Transcription factor
Size: 3 genes in 1 operons
Method: comparative genomics reconstruction; positions are relative to the first gene's start codon

Regulated operons:
- PF02566-PF00581-PF00583. Site: AATTGGTCTG-(13)-AATTGGTCGG-(6)-AAGGCCATTA at -110 (score 13.4). Genes: PF02566 (AHA_3777): Peroxiredoxin, OsmC-like protein; PF00581 (AHA_3776): Rhodanese domain protein; PF00583 (AHA_3775): GCN5-related N-acetyltransferase (GNAT) domain.

Regulon: AHA_3778 regulon
Regulator family: GntR/MocR
Regulator locus tag: AHA_3778
Regulog: AHA_3778 - Psychromonadaceae/Aeromonadales
